dTDP-3-amino-2,3,6-trideoxy-D-threo-hexopyranos-4-ulose (cpd09089) in ModelSEED biochemistry

formula C16H24N3O13P2, charge -1, mass 528.0; SMILES Cc1cn([C@H]2C[C@H](O)[C@@H](COP(=O)([O-])OP(=O)([O-])O[C@@H]3C[C@@H]([NH3+])C(=O)[C@@H](C)O3)O2)c(=O)[nH]c1=O; InChIKey IVWGOICUSBJICO-OJEZURLMSA-M

Synonyms: dTDP-3-amino-4-dehydro-2,3,6-trideoxy-alpha-D-glucose

KEGG C12318; MetaCyc CPD-14678

Formed in:
- Pyridoxamine phosphate + dTDP 1-ester with (6R)-5,6-dihydro-4-hydroxy-6-methyl-5-oxo-2H-pyran <=> Pyridoxal phosphate + dTDP-3-amino-2,3,6-trideoxy-D-threo-hexopyranos-4-ulose (rxn04480)
Consumed in:
- S-Adenosyl-L-methionine + dTDP-3-amino-2,3,6-trideoxy-D-threo-hexopyranos-4-ulose <=> S-Adenosyl-homocysteine + H+ + dTDP-3-amino-2,3,6-trideoxy-C-methyl-D-erythro-hexopyranos-4-ulose (rxn04476)
- S-Adenosyl-L-methionine + dTDP-3-amino-2,3,6-trideoxy-D-threo-hexopyranos-4-ulose <=> S-Adenosyl-homocysteine + H+ + dTDP-3-N-methylamino-4-oxo-2,3,6-trideoxy-alpha-D-glucose (rxn41486)
- 2 S-Adenosyl-L-methionine + dTDP-3-amino-2,3,6-trideoxy-D-threo-hexopyranos-4-ulose <=> 2 S-Adenosyl-homocysteine + 2 H+ + dTDP-3-N,N-dimethylamino-4-oxo-2,3,6-trideoxy-alpha-D-glucose (rxn44903)
- 2-Oxoglutarate + dTDP-3-amino-2,3,6-trideoxy-D-threo-hexopyranos-4-ulose <=> L-Glutamate + dTDP-3,4-dioxo-2,6-dideoxy-D-glucose (rxn47370)